Regulation of bone mineralization enabled by foxl1 and foxc1a Drer
Organism: Danio rerio
Type: Gene Ontology causal activity model
Gene products: foxc1a, foxl1

Activities:
1. activity of foxl1 [mutant phenotype: PMID 35885890]
   is causally upstream of or within regulation of bone mineralization [mutant phenotype: PMID 35885890]

2. activity of foxc1a [mutant phenotype: PMID 35885890]
   is causally upstream of or within regulation of bone mineralization [mutant phenotype: PMID 35885890]

3. activity of foxl1 [mutant phenotype: PMID 35885890]
   is causally upstream of or within cartilage morphogenesis [mutant phenotype: PMID 35885890]
Other statements:
- foxc1a
- foxl1
- molecular_function
- regulation of bone mineralization